phosphoglucosamine mutase
Rhea reaction RHEA:23424 (part 2 of 3)

Enzyme classification: EC 5.4.2.10, phosphoglucosamine mutase
Equation: alpha-D-glucosamine 1-phosphate = D-glucosamine 6-phosphate
Participants:
- alpha-D-glucosamine 1-phosphate [α-D-glucosamine 1-phosphate(1−)]: CHEBI:58516; formula C6H13NO8P, charge -1; SMILES [NH3+][C@H]1[C@@H](OP(=O)([O-])[O-])O[C@H](CO)[C@@H](O)[C@@H]1O
- D-glucosamine 6-phosphate [2-ammonio-2-deoxy-D-glucopyranose 6-phosphate(1−)]: CHEBI:58725; formula C6H13NO8P, charge -1; SMILES [NH3+][C@H]1C(O)O[C@H](COP(=O)([O-])[O-])[C@@H](O)[C@@H]1O
Reaction SMILES (left to right): [NH3+][C@H]1[C@@H](OP(=O)([O-])[O-])O[C@H](CO)[C@@H](O)[C@@H]1O>>[NH3+][C@H]1C(O)O[C@H](COP(=O)([O-])[O-])[C@@H](O)[C@@H]1O
Status: approved, chemically balanced.
Gene Ontology function: GO:0008966 phosphoglucosamine mutase activity
Cross-references: EcoCyc 5.4.2.10-RXN; MetaCyc 5.4.2.10-RXN; KEGG R02060

- Escherichia coli O157:H7: glmM, Phosphoglucosamine mutase (Q8X9L2; by sequence model)
- Escherichia coli O157:H7 (strain EC4115 / EHEC): glmM, Phosphoglucosamine mutase (B5YS65; by sequence model)
- Escherichia coli O17:K52:H18 (strain UMN026 / ExPEC): glmM, Phosphoglucosamine mutase (B7NDG0; by sequence model)
- Escherichia coli O1:K1 / APEC: glmM, Phosphoglucosamine mutase (A1AG79; by sequence model)
- Escherichia coli O45:K1 (strain S88 / ExPEC): glmM, Phosphoglucosamine mutase (B7MB95; by sequence model)
- Escherichia coli O6:H1 (strain CFT073 / ATCC 700928 / UPEC): glmM, Phosphoglucosamine mutase (Q8FD84; by sequence model)
- Escherichia coli O6:K15:H31 (strain 536 / UPEC): glmM, Phosphoglucosamine mutase (Q0TCT4; by sequence model)
- Escherichia coli O7:K1 (strain IAI39 / ExPEC): glmM, Phosphoglucosamine mutase (B7NKP3; by sequence model)
- Escherichia coli O8 (strain IAI1): glmM, Phosphoglucosamine mutase (B7M082; by sequence model)
- Escherichia coli O81 (strain ED1a): glmM, Phosphoglucosamine mutase (B7N0V9; by sequence model)
- Escherichia coli O9:H4 (strain HS): glmM, Phosphoglucosamine mutase (A8A4Z0; by sequence model)
- Escherichia fergusonii (strain ATCC 35469 / DSM 13698 / CCUG 18766 / IAM 14443 / JCM 21226 / LMG 7866 / NBRC 102419 / NCTC 12128 / CDC 0568-73): glmM, Phosphoglucosamine mutase (B7LR43; by sequence model)
- Exiguobacterium artemiae (strain DSM 17290 / CCUG 55495 / CIP 109462 / JCM 13490 / 255-15) (Exiguobacterium sibiricum): glmM, Phosphoglucosamine mutase (B1YH95; by sequence model)
- Exiguobacterium sp. (strain ATCC BAA-1283 / AT1b): glmM, Phosphoglucosamine mutase (C4KZK4; by sequence model)
- Finegoldia magna (strain ATCC 29328 / DSM 20472 / WAL 2508) (Peptostreptococcus magnus): glmM, Phosphoglucosamine mutase (B0S2Q1; by sequence model)
- Francisella philomiragia subsp. philomiragia (strain ATCC 25017 / CCUG 19701 / FSC 153 / O#319-036): glmM, Phosphoglucosamine mutase (B0TWU1; by sequence model)
- Francisella tularensis subsp. holarctica (strain FTNF002-00 / FTA): glmM, Phosphoglucosamine mutase (A7NEF9; by sequence model)
- Francisella tularensis subsp. holarctica (strain LVS): glmM, Phosphoglucosamine mutase (Q2A1J6; by sequence model)
- Francisella tularensis subsp. holarctica (strain OSU18): glmM, Phosphoglucosamine mutase (Q0BK99; by sequence model)
- Francisella tularensis subsp. mediasiatica (strain FSC147): glmM, Phosphoglucosamine mutase (B2SEZ6; by sequence model)
- Francisella tularensis subsp. novicida (strain ATCC 15482 / CCUG 33449 / U112): glmM, Phosphoglucosamine mutase (A0Q8C5; by sequence model)
- Francisella tularensis subsp. tularensis (strain FSC 198): glmM, Phosphoglucosamine mutase (Q14JZ1; by sequence model)
- Francisella tularensis subsp. tularensis (strain SCHU S4 / Schu 4): glmM, Phosphoglucosamine mutase (Q5NII8; by sequence model)
- Francisella tularensis subsp. tularensis (strain WY96-3418): glmM, Phosphoglucosamine mutase (A4IW39; by sequence model)
- Frankia alni (strain DSM 45986 / CECT 9034 / ACN14a): glmM, Phosphoglucosamine mutase (Q0RRN7; by sequence model)
- Frankia casuarinae (strain DSM 45818 / CECT 9043 / HFP020203 / CcI3): glmM, Phosphoglucosamine mutase (Q2JFE2; by sequence model)
- Fusobacterium nucleatum subsp. nucleatum (strain ATCC 25586 / DSM 15643 / BCRC 10681 / CIP 101130 / JCM 8532 / KCTC 2640 / LMG 13131 / VPI 4355): glmM, Phosphoglucosamine mutase (Q8R6A7; by sequence model)
- Geobacillus kaustophilus (strain HTA426): glmM, Phosphoglucosamine mutase (Q5L3P1; by sequence model)
- Geobacillus thermodenitrificans (strain NG80-2): glmM, Phosphoglucosamine mutase (A4IJN4; by sequence model)
- Geobacter metallireducens (strain ATCC 53774 / DSM 7210 / GS-15): glmM, Phosphoglucosamine mutase (Q39UF9; by sequence model)
- Geobacter sp. (strain M21): glmM, Phosphoglucosamine mutase (C6E5P5; by sequence model)
- Geobacter sulfurreducens (strain ATCC 51573 / DSM 12127 / PCA): glmM, Phosphoglucosamine mutase (Q74C70; by sequence model)
- Geotalea daltonii (strain DSM 22248 / JCM 15807 / FRC-32) (Geobacter daltonii): glmM, Phosphoglucosamine mutase (B9M5K3; by sequence model)
- Geotalea uraniireducens (strain Rf4) (Geobacter uraniireducens): glmM, Phosphoglucosamine mutase (A5G536; by sequence model)
- Gillisella ampelina (strain ATCC BAA-846 / DSM 112012 / S4) (Agrobacterium vitis): glmM, Phosphoglucosamine mutase (B9JRY5; by sequence model)
- Glaesserella parasuis serovar 5 (strain SH0165) (Haemophilus parasuis): glmM, Phosphoglucosamine mutase (B8F5R2; by sequence model)
- Gloeothece citriformis (strain PCC 7424) (Cyanothece sp. (strain PCC 7424)): glmM, Phosphoglucosamine mutase (B7KL75; by sequence model)
- Gluconacetobacter diazotrophicus (strain ATCC 49037 / DSM 5601 / CCUG 37298 / CIP 103539 / LMG 7603 / PAl5): glmM, Phosphoglucosamine mutase (A9HB20; by sequence model)
- Gluconobacter oxydans (strain 621H) (Gluconobacter suboxydans): glmM, Phosphoglucosamine mutase (Q5FQB4; by sequence model)
- Granulibacter bethesdensis (strain ATCC BAA-1260 / CGDNIH1): glmM, Phosphoglucosamine mutase (Q0BT42; by sequence model)
- Haemophilus ducreyi (strain 35000HP / ATCC 700724): glmM, Phosphoglucosamine mutase (Q7VP94; by sequence model)
- Haemophilus influenzae (strain 86-028NP): glmM, Phosphoglucosamine mutase (Q4QKI9; by sequence model)
- Haemophilus influenzae (strain ATCC 51907 / DSM 11121 / KW20 / Rd): glmM1, Phosphoglucosamine mutase (P45164; by sequence model)
- Haemophilus influenzae (strain PittEE): glmM, Phosphoglucosamine mutase (A5UC76; by sequence model)
- Hahella chejuensis (strain KCTC 2396): glmM, Phosphoglucosamine mutase (Q2SML8; by sequence model)
- Halalkalibacterium halodurans (strain ATCC BAA-125 / DSM 18197 / FERM 7344 / JCM 9153 / C-125) (Bacillus halodurans): glmM, Phosphoglucosamine mutase (Q9KG46; by sequence model)
- Halorhodospira halophila (strain DSM 244 / SL1) (Ectothiorhodospira halophila (strain DSM 244 / SL1)): glmM, Phosphoglucosamine mutase (A1WXX0; by sequence model)
- Halothermothrix orenii (strain H 168 / OCM 544 / DSM 9562): glmM, Phosphoglucosamine mutase (B8D0U9; by sequence model)
- Hamiltonella defensa subsp. Acyrthosiphon pisum (strain 5AT): glmM, Phosphoglucosamine mutase (C4K7K5; by sequence model)
- Helicobacter acinonychis (strain Sheeba): glmM, Phosphoglucosamine mutase (Q17VS9; by sequence model)
- Helicobacter hepaticus (strain ATCC 51449 / 3B1): glmM, Phosphoglucosamine mutase (Q7VF98; by sequence model)
- Helicobacter pylori (strain ATCC 700392 / 26695) (Campylobacter pylori): glmM, Phosphoglucosamine mutase (P25177)
- Helicobacter pylori (strain DSM 105292 / G27): glmM, Phosphoglucosamine mutase (B5Z677; by sequence model)
- Helicobacter pylori (strain HPAG1): glmM, Phosphoglucosamine mutase (Q1CV79; by sequence model)
- Helicobacter pylori (strain J99 / ATCC 700824) (Campylobacter pylori J99): glmM, Phosphoglucosamine mutase (Q9ZMZ2; by sequence model)
- Helicobacter pylori (strain P12): glmM, Phosphoglucosamine mutase (B6JPH8; by sequence model)
- Helicobacter pylori (strain Shi470): glmM, Phosphoglucosamine mutase (B2UW73; by sequence model)
- Heliobacterium modesticaldum (strain ATCC 51547 / Ice1): glmM, Phosphoglucosamine mutase (B0TCS1; by sequence model)
- Herminiimonas arsenicoxydans: glmM, Phosphoglucosamine mutase (A4G4B3; by sequence model)
- Histophilus somni (strain 129Pt) (Haemophilus somnus): glmM, Phosphoglucosamine mutase (Q0I2Q5; by sequence model)
- Histophilus somni (strain 2336) (Haemophilus somnus): glmM, Phosphoglucosamine mutase (B0UTS2; by sequence model)
- Hydrogenovibrio crunogenus (strain DSM 25203 / XCL-2) (Thiomicrospira crunogena): glmM, Phosphoglucosamine mutase (Q31HG3; by sequence model)
- Hyphomonas neptunium (strain ATCC 15444): glmM, Phosphoglucosamine mutase (Q0C5U1; by sequence model)
- Idiomarina loihiensis (strain ATCC BAA-735 / DSM 15497 / L2-TR): glmM, Phosphoglucosamine mutase (Q5R0R2; by sequence model)
- Jannaschia sp. (strain CCS1): glmM, Phosphoglucosamine mutase (Q28NS0; by sequence model)
- Janthinobacterium sp. (strain Marseille) (Minibacterium massiliensis): glmM, Phosphoglucosamine mutase (A6T078; by sequence model)
- Kineococcus radiotolerans (strain ATCC BAA-149 / DSM 14245 / SRS30216): glmM, Phosphoglucosamine mutase (A6W5X2; by sequence model)
- Klebsiella pneumoniae subsp. pneumoniae (strain ATCC 700721 / MGH 78578): glmM, Phosphoglucosamine mutase (A6TEJ5; by sequence model)
- Klebsiella variicola (strain 342) (Klebsiella pneumoniae): glmM, Phosphoglucosamine mutase (B5XSW5; by sequence model)
- Kocuria rhizophila (strain ATCC 9341 / DSM 348 / NBRC 103217 / DC2201): glmM, Phosphoglucosamine mutase (B2GJ26; by sequence model)
- Koribacter versatilis (strain Ellin345): glmM, Phosphoglucosamine mutase (Q1IV19; by sequence model)
- Lachnoclostridium phytofermentans (strain ATCC 700394 / DSM 18823 / ISDg) (Clostridium phytofermentans): glmM, Phosphoglucosamine mutase (A9KSW8; by sequence model)
- Lachnospira eligens (strain ATCC 27750 / DSM 3376 / VPI C15-48 / C15-B4) (Eubacterium eligens): glmM, Phosphoglucosamine mutase (C4Z1Z8; by sequence model)
- Lacticaseibacillus casei (strain BL23) (Lactobacillus casei): glmM, Phosphoglucosamine mutase (B3WD16; by sequence model)
- Lacticaseibacillus paracasei (strain ATCC 334 / BCRC 17002 / CCUG 31169 / CIP 107868 / KCTC 3260 / NRRL B-441) (Lactobacillus paracasei): glmM, Phosphoglucosamine mutase (Q03AF8; by sequence model)
- Lactiplantibacillus plantarum (strain ATCC BAA-793 / NCIMB 8826 / WCFS1) (Lactobacillus plantarum): glmM, Phosphoglucosamine mutase (Q88YE8; by sequence model)
- Lactobacillus acidophilus (strain ATCC 700396 / NCK56 / N2 / NCFM): glmM, Phosphoglucosamine mutase (Q5FL35; by sequence model)
- Lactobacillus delbrueckii subsp. bulgaricus (strain ATCC 11842 / DSM 20081 / BCRC 10696 / JCM 1002 / NBRC 13953 / NCIMB 11778 / NCTC 12712 / WDCM 00102 / Lb 14): glmM, Phosphoglucosamine mutase (Q1GB12; by sequence model)
- Lactobacillus delbrueckii subsp. bulgaricus (strain ATCC BAA-365 / Lb-18): glmM, Phosphoglucosamine mutase (Q04BF6; by sequence model)
- Lactobacillus gasseri (strain ATCC 33323 / DSM 20243 / BCRC 14619 / CIP 102991 / JCM 1131 / KCTC 3163 / NCIMB 11718 / NCTC 13722 / AM63): glmM, Phosphoglucosamine mutase (Q042H3; by sequence model)
- Lactobacillus helveticus (strain DPC 4571): glmM, Phosphoglucosamine mutase (A8YUF8; by sequence model)
- Lactobacillus johnsonii (strain CNCM I-12250 / La1 / NCC 533): glmM, Phosphoglucosamine mutase (Q74K59; by sequence model)
- Lactococcus lactis subsp. cremoris (strain MG1363): glmM, Phosphoglucosamine mutase (A2RIG0; by sequence model)
- Lactococcus lactis subsp. cremoris (strain SK11): glmM, Phosphoglucosamine mutase (Q031P2; by sequence model)
- Lactococcus lactis subsp. lactis (strain IL1403) (Streptococcus lactis): glmM, Phosphoglucosamine mutase (Q9CID9; by sequence model)
- Latilactobacillus sakei subsp. sakei (strain 23K) (Lactobacillus sakei subsp. sakei): glmM, Phosphoglucosamine mutase (Q38VX2; by sequence model)
- Lawsonia intracellularis (strain PHE/MN1-00): glmM, Phosphoglucosamine mutase (Q1MRX8; by sequence model)
- Legionella pneumophila (strain Corby): glmM, Phosphoglucosamine mutase (A5IHW7; by sequence model)
- Legionella pneumophila (strain Lens): glmM, Phosphoglucosamine mutase (Q5WT16; by sequence model)
- Legionella pneumophila (strain Paris): glmM, Phosphoglucosamine mutase (Q5X1A3; by sequence model)
- Legionella pneumophila subsp. pneumophila (strain Philadelphia 1 / ATCC 33152 / DSM 7513): glmM, Phosphoglucosamine mutase (Q5ZRT4; by sequence model)
- Leifsonia xyli subsp. xyli (strain CTCB07): glmM, Phosphoglucosamine mutase (Q6AD28; by sequence model)
- Leptothrix cholodnii (strain ATCC 51168 / LMG 8142 / SP-6) (Leptothrix discophora (strain SP-6)): glmM, Phosphoglucosamine mutase (B1XXG0; by sequence model)
- Leuconostoc citreum (strain KM20): glmM, Phosphoglucosamine mutase (B1N017; by sequence model)
- Leuconostoc mesenteroides subsp. mesenteroides (strain ATCC 8293 / DSM 20343 / BCRC 11652 / CCM 1803 / JCM 6124 / NCDO 523 / NBRC 100496 / NCIMB 8023 / NCTC 12954 / NRRL B-1118 / 37Y): glmM, Phosphoglucosamine mutase (Q03VW4; by sequence model)
- Levilactobacillus brevis (strain ATCC 367 / BCRC 12310 / CIP 105137 / JCM 1170 / LMG 11437 / NCIMB 947 / NCTC 947) (Lactobacillus brevis): glmM, Phosphoglucosamine mutase (Q03SJ3; by sequence model)
- Ligilactobacillus salivarius (strain UCC118) (Lactobacillus salivarius): glmM, Phosphoglucosamine mutase (Q1WSZ9; by sequence model)
- Limosilactobacillus fermentum (strain NBRC 3956 / LMG 18251) (Lactobacillus fermentum): glmM, Phosphoglucosamine mutase (B2GAN5; by sequence model)
- Limosilactobacillus reuteri (strain DSM 20016) (Lactobacillus reuteri): glmM, Phosphoglucosamine mutase (A5VIK4; by sequence model)
- Limosilactobacillus reuteri subsp. reuteri (strain JCM 1112) (Lactobacillus reuteri): glmM, Phosphoglucosamine mutase (B2G638; by sequence model)
- Listeria innocua serovar 6a (strain ATCC BAA-680 / CLIP 11262): glmM, Phosphoglucosamine mutase (Q929Q1; by sequence model)
- Listeria monocytogenes serotype 4b (strain F2365): glmM, Phosphoglucosamine mutase (Q71XP5; by sequence model)
- Listeria monocytogenes serovar 1/2a (strain ATCC BAA-679 / EGD-e): glmM, Phosphoglucosamine mutase (Q8Y5E6; by sequence model)
- Listeria welshimeri serovar 6b (strain ATCC 35897 / DSM 20650 / CCUG 15529 / CIP 8149 / NCTC 11857 / SLCC 5334 / V8): glmM, Phosphoglucosamine mutase (A0AKM3; by sequence model)
- Lysinibacillus sphaericus (strain C3-41): glmM, Phosphoglucosamine mutase (B1HMT3; by sequence model)
- Macrococcoides caseolyticum (strain JCSC5402) (Macrococcus caseolyticus): glmM, Phosphoglucosamine mutase (B9E9W9; by sequence model)
- Magnetococcus marinus (strain ATCC BAA-1437 / JCM 17883 / MC-1): glmM, Phosphoglucosamine mutase (A0L4J3; by sequence model)
- Mannheimia succiniciproducens (strain KCTC 0769BP / MBEL55E): glmM, Phosphoglucosamine mutase (Q65TY6; by sequence model)
- Maricaulis maris (strain MCS10) (Caulobacter maris): glmM, Phosphoglucosamine mutase (Q0ALR7; by sequence model)
- Maridesulfovibrio salexigens (strain ATCC 14822 / DSM 2638 / NCIMB 8403 / VKM B-1763) (Desulfovibrio salexigens): glmM, Phosphoglucosamine mutase (C6BTS9; by sequence model)
- Marinobacter nauticus (strain ATCC 700491 / DSM 11845 / VT8) (Marinobacter aquaeolei): glmM, Phosphoglucosamine mutase (A1U605; by sequence model)
- Marinomonas sp. (strain MWYL1): glmM, Phosphoglucosamine mutase (A6VU24; by sequence model)
- Mesorhizobium japonicum (strain LMG 29417 / CECT 9101 / MAFF 303099) (Mesorhizobium loti (strain MAFF 303099)): glmM, Phosphoglucosamine mutase (Q98F91; by sequence model)
- Methanobrevibacter smithii (strain ATCC 35061 / DSM 861 / OCM 144 / PS): glmM, Probable phosphoglucosamine mutase (A5UKY3; by sequence model)
- Methanocaldococcus jannaschii (strain ATCC 43067 / DSM 2661 / JAL-1 / JCM 10045 / NBRC 100440) (Methanococcus jannaschii): glmM, Phosphoglucosamine mutase (Q58500)
- Methanocella arvoryzae (strain DSM 22066 / NBRC 105507 / MRE50): glmM, Probable phosphoglucosamine mutase (Q0W4I8; by sequence model)
- Methanococcoides burtonii (strain DSM 6242 / NBRC 107633 / OCM 468 / ACE-M): glmM, Probable phosphoglucosamine mutase (Q12TN0; by sequence model)
- Methanococcus aeolicus (strain ATCC BAA-1280 / DSM 17508 / OCM 812 / Nankai-3): glmM, Phosphoglucosamine mutase (A6UU47; by sequence model)
- Methanococcus maripaludis (strain C5 / ATCC BAA-1333): glmM, Phosphoglucosamine mutase (A4FX97; by sequence model)
- Methanococcus maripaludis (strain C7 / ATCC BAA-1331): glmM, Phosphoglucosamine mutase (A6VG24; by sequence model)
- Methanococcus vannielii (strain ATCC 35089 / DSM 1224 / JCM 13029 / OCM 148 / SB): glmM, Phosphoglucosamine mutase (A6UP86; by sequence model)
- Methanopyrus kandleri (strain AV19 / DSM 6324 / JCM 9639 / NBRC 100938): glmM, Probable phosphoglucosamine mutase (Q8TWY8; by sequence model)
- Methanosarcina acetivorans (strain ATCC 35395 / DSM 2834 / JCM 12185 / C2A): glmM, Probable phosphoglucosamine mutase (Q8TLL2; by sequence model)
- Methanosarcina barkeri (strain Fusaro / DSM 804): glmM, Probable phosphoglucosamine mutase (Q46AY7; by sequence model)
- Methanosarcina mazei (strain ATCC BAA-159 / DSM 3647 / Goe1 / Go1 / JCM 11833 / OCM 88) (Methanosarcina frisia): glmM, Probable phosphoglucosamine mutase (Q8Q037; by sequence model)
- Methanosphaera stadtmanae (strain ATCC 43021 / DSM 3091 / JCM 11832 / MCB-3): glmM, Probable phosphoglucosamine mutase (Q2NES6; by sequence model)
- Methanothermobacter thermautotrophicus (strain ATCC 29096 / DSM 1053 / JCM 10044 / NBRC 100330 / Delta H) (Methanobacterium thermoautotrophicum): glmM, Probable phosphoglucosamine mutase (O27627; by sequence model)
- Methylibium petroleiphilum (strain ATCC BAA-1232 / LMG 22953 / PM1): glmM, Phosphoglucosamine mutase (A2SF93; by sequence model)
- Methylobacillus flagellatus (strain ATCC 51484 / DSM 6875 / VKM B-1610 / KT): glmM, Phosphoglucosamine mutase (Q1H384; by sequence model)
- Methylobacterium nodulans (strain LMG 21967 / CNCM I-2342 / ORS 2060): glmM, Phosphoglucosamine mutase (B8ID24; by sequence model)
- Methylobacterium radiotolerans (strain ATCC 27329 / DSM 1819 / JCM 2831 / NBRC 15690 / NCIMB 10815 / 0-1): glmM, Phosphoglucosamine mutase (B1M3G3; by sequence model)
- Methylobacterium sp. (strain 4-46): glmM, Phosphoglucosamine mutase (B0ULF6; by sequence model)
- Methylocella silvestris (strain DSM 15510 / CIP 108128 / LMG 27833 / NCIMB 13906 / BL2): glmM, Phosphoglucosamine mutase (B8ER03; by sequence model)
- Methylococcus capsulatus (strain ATCC 33009 / NCIMB 11132 / Bath): glmM, Phosphoglucosamine mutase (Q607B4; by sequence model)
- Methylorubrum extorquens (strain CM4 / NCIMB 13688) (Methylobacterium extorquens): glmM, Phosphoglucosamine mutase (B7KWJ1; by sequence model)
- Methylorubrum extorquens (strain PA1) (Methylobacterium extorquens): glmM, Phosphoglucosamine mutase (A9W9G7; by sequence model)
- Methylorubrum populi (strain ATCC BAA-705 / NCIMB 13946 / BJ001) (Methylobacterium populi): glmM, Phosphoglucosamine mutase (B1ZBR8; by sequence model)
- Microcystis aeruginosa (strain NIES-843 / IAM M-2473): glmM, Phosphoglucosamine mutase (B0JVZ6; by sequence model)
- Moorella thermoacetica (strain ATCC 39073 / JCM 9320): glmM, Phosphoglucosamine mutase (Q2RGA6; by sequence model)
- Mycobacterium avium (strain 104): glmM, Phosphoglucosamine mutase (A0QKT1; by sequence model)
- Mycobacterium bovis (strain ATCC BAA-935 / AF2122/97): glmM, Phosphoglucosamine mutase (Q7TWH9; by sequence model)
- Mycobacterium bovis (strain BCG / Pasteur 1173P2): glmM, Phosphoglucosamine mutase (A1KPC8; by sequence model)
- Mycobacterium bovis (strain BCG / Tokyo 172 / ATCC 35737 / TMC 1019): glmM, Phosphoglucosamine mutase (C1AHQ0; by sequence model)
- Mycobacterium leprae (strain Br4923): glmM, Phosphoglucosamine mutase (B8ZUC1; by sequence model)
- Mycobacterium leprae (strain TN): glmM, Phosphoglucosamine mutase (Q49869; by sequence model)
- Mycobacterium marinum (strain ATCC BAA-535 / M): glmM, Phosphoglucosamine mutase (B2HCZ2; by sequence model)
- Mycobacterium sp. (strain JLS): glmM, Phosphoglucosamine mutase (A3PVN7; by sequence model)
- Mycobacterium sp. (strain KMS): glmM, Phosphoglucosamine mutase (A1UC06; by sequence model)
- Mycobacterium sp. (strain MCS): glmM, Phosphoglucosamine mutase (Q1BCY7; by sequence model)
- Mycobacterium tuberculosis (strain ATCC 25177 / H37Ra): glmM, Phosphoglucosamine mutase (A5U8B7; by sequence model)
- Mycobacterium tuberculosis (strain ATCC 25618 / H37Rv): glmM, Phosphoglucosamine mutase (P9WN41; by sequence model)
- Mycobacterium tuberculosis (strain CDC 1551 / Oshkosh): glmM, Phosphoglucosamine mutase (P9WN40; by sequence model)
- Mycobacterium ulcerans (strain Agy99): glmM, Phosphoglucosamine mutase (A0PMD3; by sequence model)
- Mycolicibacterium gilvum (strain PYR-GCK) (Mycobacterium gilvum (strain PYR-GCK)): glmM, Phosphoglucosamine mutase (A4TEL0; by sequence model)
- Mycolicibacterium paratuberculosis (strain ATCC BAA-968 / K-10) (Mycobacterium paratuberculosis): glmM, Phosphoglucosamine mutase (Q73S29; by sequence model)
- Mycolicibacterium smegmatis (strain ATCC 700084 / mc(2)155) (Mycobacterium smegmatis): glmM, Phosphoglucosamine mutase (A0QSQ1; by sequence model)
- Mycolicibacterium vanbaalenii (strain DSM 7251 / JCM 13017 / BCRC 16820 / KCTC 9966 / NRRL B-24157 / PYR-1) (Mycobacterium vanbaalenii): glmM, Phosphoglucosamine mutase (A1T554; by sequence model)
- Myxococcus xanthus (strain DK1622): glmM, Phosphoglucosamine mutase (Q1D498; by sequence model)
- Natranaerobius thermophilus (strain ATCC BAA-1301 / DSM 18059 / JW/NM-WN-LF): glmM, Phosphoglucosamine mutase (B2A4R9; by sequence model)
- Nautilia profundicola (strain ATCC BAA-1463 / DSM 18972 / AmH): glmM, Phosphoglucosamine mutase (B9L5Z7; by sequence model)
- Neisseria gonorrhoeae (strain ATCC 700825 / FA 1090): glmM, Phosphoglucosamine mutase (Q5F746; by sequence model)
- Neisseria meningitidis serogroup A / serotype 4A (strain DSM 15465 / Z2491): glmM, Phosphoglucosamine mutase (Q9JT71; by sequence model)
- Neisseria meningitidis serogroup B (strain ATCC BAA-335 / MC58): glmM, Phosphoglucosamine mutase (Q9JY89; by sequence model)
- Neisseria meningitidis serogroup C (strain 053442): glmM, Phosphoglucosamine mutase (A9M1R2; by sequence model)
- Neisseria meningitidis serogroup C / serotype 2a (strain ATCC 700532 / DSM 15464 / FAM18): glmM, Phosphoglucosamine mutase (A1KV99; by sequence model)
- Neisseria subflava: glmM, Phosphoglucosamine mutase (Q70GH6; by sequence model)
- Nitratidesulfovibrio vulgaris (strain ATCC 29579 / DSM 644 / CCUG 34227 / NCIMB 8303 / VKM B-1760 / Hildenborough) (Desulfovibrio vulgaris): glmM, Phosphoglucosamine mutase (Q72CK1; by sequence model)
- Nitratidesulfovibrio vulgaris (strain DP4) (Desulfovibrio vulgaris): glmM, Phosphoglucosamine mutase (A1VED4; by sequence model)
- Nitratidesulfovibrio vulgaris (strain DSM 19637 / Miyazaki F) (Desulfovibrio vulgaris): glmM, Phosphoglucosamine mutase (B8DN76; by sequence model)
- Nitratiruptor sp. (strain SB155-2): glmM, Phosphoglucosamine mutase (A6Q164; by sequence model)
- Nitrobacter hamburgensis (strain DSM 10229 / NCIMB 13809 / X14): glmM, Phosphoglucosamine mutase (Q1QP86; by sequence model)
- Nitrobacter winogradskyi (strain ATCC 25391 / DSM 10237 / CIP 104748 / NCIMB 11846 / Nb-255): glmM, Phosphoglucosamine mutase (Q3SNB8; by sequence model)
- Nitrosococcus oceani (strain ATCC 19707 / BCRC 17464 / JCM 30415 / NCIMB 11848 / C-107): glmM, Phosphoglucosamine mutase (Q3J826; by sequence model)
- Nitrosomonas europaea (strain ATCC 19718 / CIP 103999 / KCTC 2705 / NBRC 14298): glmM, Phosphoglucosamine mutase (Q82WX6; by sequence model)
- Nitrosomonas eutropha (strain DSM 101675 / C91 / Nm57): glmM, Phosphoglucosamine mutase (Q0AHC3; by sequence model)
- Nitrosospira multiformis (strain ATCC 25196 / NCIMB 11849 / C 71): glmM, Phosphoglucosamine mutase (Q2YBS8; by sequence model)
- Nocardia farcinica (strain IFM 10152): glmM, Phosphoglucosamine mutase (Q5Z1H8; by sequence model)
- Nocardioides sp. (strain ATCC BAA-499 / JS614): glmM, Phosphoglucosamine mutase (A1SF29; by sequence model)
- Nostoc punctiforme (strain ATCC 29133 / PCC 73102): glmM, Phosphoglucosamine mutase (B2J997; by sequence model)
- Nostoc sp. (strain PCC 7120 / SAG 25.82 / UTEX 2576): glmM, Phosphoglucosamine mutase (Q8YVS4; by sequence model)
- Novosphingobium aromaticivorans (strain ATCC 700278 / DSM 12444 / CCUG 56034 / CIP 105152 / NBRC 16084 / F199): glmM, Phosphoglucosamine mutase (Q2GB44; by sequence model)
- Oceanobacillus iheyensis (strain DSM 14371 / CIP 107618 / JCM 11309 / KCTC 3954 / HTE831): glmM, Phosphoglucosamine mutase (Q8ETM7; by sequence model)
- Oleidesulfovibrio alaskensis (strain ATCC BAA-1058 / DSM 17464 / G20) (Desulfovibrio alaskensis): glmM, Phosphoglucosamine mutase (Q311T0; by sequence model)
- Paenarthrobacter aurescens (strain TC1): glmM, Phosphoglucosamine mutase (A1R8Q0; by sequence model)
- Paraburkholderia phymatum (strain DSM 17167 / CIP 108236 / LMG 21445 / STM815) (Burkholderia phymatum): glmM, Phosphoglucosamine mutase (B2JFP2; by sequence model)
- Paraburkholderia phytofirmans (strain DSM 17436 / LMG 22146 / PsJN) (Burkholderia phytofirmans): glmM, Phosphoglucosamine mutase (B2SZR6; by sequence model)
- Paraburkholderia xenovorans (strain LB400): glmM, Phosphoglucosamine mutase (Q13W50; by sequence model)
- Paracidovorax citrulli (strain AAC00-1) (Acidovorax citrulli): glmM, Phosphoglucosamine mutase (A1TQF3; by sequence model)
- Paracoccus denitrificans (strain Pd 1222): glmM, Phosphoglucosamine mutase (A1AZG3; by sequence model)
- Parafrankia sp. (strain EAN1pec): glmM, Phosphoglucosamine mutase (A8LAZ9; by sequence model)
- Paramagnetospirillum magneticum (strain ATCC 700264 / AMB-1) (Magnetospirillum magneticum): glmM, Phosphoglucosamine mutase (Q2W2C2; by sequence model)
- Parasynechococcus marenigrum (strain WH8102): glmM, Phosphoglucosamine mutase (Q7U9H6; by sequence model)
- Parvibaculum lavamentivorans (strain DS-1 / DSM 13023 / NCIMB 13966): glmM, Phosphoglucosamine mutase (A7HV12; by sequence model)
- Pasteurella multocida (strain Pm70): glmM, Phosphoglucosamine mutase (Q9CNJ0; by sequence model)
- Pectobacterium atrosepticum (strain SCRI 1043 / ATCC BAA-672) (Erwinia carotovora subsp. atroseptica): glmM, Phosphoglucosamine mutase (Q6D9B6; by sequence model)
- Pectobacterium carotovorum subsp. carotovorum (strain PC1): glmM, Phosphoglucosamine mutase (C6DKI6; by sequence model)
- Pediococcus pentosaceus (strain ATCC 25745 / CCUG 21536 / LMG 10740 / 183-1w): glmM, Phosphoglucosamine mutase (Q03GV0; by sequence model)
- Pelagibacter ubique (strain HTCC1062): glmM, Phosphoglucosamine mutase (Q4FN15; by sequence model)
- Pelobacter propionicus (strain DSM 2379 / NBRC 103807 / OttBd1): glmM, Phosphoglucosamine mutase (A1AR93; by sequence model)
- Pelotomaculum thermopropionicum (strain DSM 13744 / JCM 10971 / SI): glmM, Phosphoglucosamine mutase (A5D4W7; by sequence model)
- Phenylobacterium zucineum (strain HLK1): glmM, Phosphoglucosamine mutase (B4R906; by sequence model)
- Photobacterium profundum (strain SS9): glmM, Phosphoglucosamine mutase (Q6LUJ6; by sequence model)
- Photorhabdus laumondii subsp. laumondii (strain DSM 15139 / CIP 105565 / TT01) (Photorhabdus luminescens subsp. laumondii): glmM, Phosphoglucosamine mutase (Q7MYY3; by sequence model)
- Picosynechococcus sp. (strain ATCC 27264 / PCC 7002 / PR-6) (Agmenellum quadruplicatum): glmM, Phosphoglucosamine mutase (B1XP15; by sequence model)
- Polaromonas naphthalenivorans (strain CJ2): glmM, Phosphoglucosamine mutase (A1VQI3; by sequence model)
- Polaromonas sp. (strain JS666 / ATCC BAA-500): glmM, Phosphoglucosamine mutase (Q129M7; by sequence model)
- Polynucleobacter asymbioticus (strain DSM 18221 / CIP 109841 / QLW-P1DMWA-1) (Polynucleobacter necessarius subsp. asymbioticus): glmM, Phosphoglucosamine mutase (A4SXL3; by sequence model)
- Prochlorococcus marinus (strain AS9601): glmM, Phosphoglucosamine mutase (A2BP40; by sequence model)
- Prochlorococcus marinus (strain MIT 9215): glmM, Phosphoglucosamine mutase (A8G2Q0; by sequence model)
- Prochlorococcus marinus (strain MIT 9301): glmM, Phosphoglucosamine mutase (A3PAW2; by sequence model)
- Prochlorococcus marinus (strain MIT 9303): glmM, Phosphoglucosamine mutase (A2CCG3; by sequence model)
- Prochlorococcus marinus (strain MIT 9312): glmM, Phosphoglucosamine mutase (Q31CU1; by sequence model)
- Prochlorococcus marinus (strain MIT 9313): glmM, Phosphoglucosamine mutase (Q7V4W4; by sequence model)
- Prochlorococcus marinus (strain MIT 9515): glmM, Phosphoglucosamine mutase (A2BUM2; by sequence model)
- Prochlorococcus marinus (strain SARG / CCMP1375 / SS120): glmM, Phosphoglucosamine mutase (Q7VDU7; by sequence model)
- Prochlorococcus marinus subsp. pastoris (strain CCMP1986 / NIES-2087 / MED4): glmM, Phosphoglucosamine mutase (Q7V349; by sequence model)
- Proteus mirabilis (strain HI4320): glmM, Phosphoglucosamine mutase (B4F2B5; by sequence model)
- Protochlamydia amoebophila (strain UWE25): glmM, Phosphoglucosamine mutase (Q6MBL8; by sequence model)
- Pseudarthrobacter chlorophenolicus (strain ATCC 700700 / DSM 12829 / CIP 107037 / JCM 12360 / KCTC 9906 / NCIMB 13794 / A6) (Arthrobacter chlorophenolicus): glmM, Phosphoglucosamine mutase (B8HCH4; by sequence model)
- Pseudoalteromonas atlantica (strain T6c / ATCC BAA-1087): glmM, Phosphoglucosamine mutase (Q15VJ3; by sequence model)
- Pseudoalteromonas translucida (strain TAC 125): glmM, Phosphoglucosamine mutase (Q3IE61; by sequence model)
- Pseudomonas aeruginosa (strain ATCC 15692 / DSM 22644 / CIP 104116 / JCM 14847 / LMG 12228 / 1C / PRS 101 / PAO1): glmM, Phosphoglucosamine mutase (Q9HV50; by sequence model)
